# SiaR regulon

Organism: Psychromonas sp. CNPT3
Source: RegPrecise 3
Regulator type: Transcription factor
Regulation mode: repressor
Size: 10 genes in 6 operons
Method: comparative genomics reconstruction; positions are relative to the first gene's start codon

Regulated operons:
Operon siaP-siaS-siaT
  Sites: AATGGAGCTCAACTCCAAG at -188 (score 4.4); GTTGAAGTAAAGCTCCGTT at -93 (score 4.7)
  siaP (PCNPT3_02946): Sialic acid-binding periplasmic protein SiaP (N-acetylneuraminic-binding protein) (Neu5Ac-binding protein)(Extracytoplasmic solute receptor protein siaP)
  siaS (PCNPT3_02951): TRAP-type transport system, small permease component, N-acetylneuraminate transporter
  siaT (PCNPT3_02956): TRAP-type transport system, large permease component, N-acetylneuraminate transporter / TRAP-type transport system, small permease component, N-acetylneuraminate transporter
Operon nanE-nanK-yhcH
  Sites: ATTGAAGTTTTACTCCAAA at -76 (score 5.5); TTTGGAGTTTAACTACATA at -18 (score 5.3)
  nanE (PCNPT3_00800): N-acetylmannosamine-6-phosphate 2-epimerase (EC 5.1.3.9)
  nanK (PCNPT3_00795): N-acetylmannosamine kinase (EC 2.7.1.60)
  yhcH (PCNPT3_00790): Uncharacterized protein yhcH
Operon nanP
  Sites: ATTGAAGTTTCACTCCAAA at -215 (score 5.2); TTTGGAGTTTAGCTACATA at -157 (score 5)
  nanP (PCNPT3_02205): Sialic acid transporter
Operon nanM
  Site: AAAGAAATATTTTTTCATT at -90 (score 4.2)
  nanM (PCNPT3_09404): Sialic acid-induced transmembrane protein YjhT(NanM), possible mutarotase
Operon nanA
  Site: AACGGAGTTTAATTTCTCT at -39 (score 4.7)
  nanA (PCNPT3_00810): N-acetylneuraminate lyase (EC 4.1.3.3)
Operon glmU
  Site: AGTAAAATTAAACTTTATT at -89 (score 4.3)
  glmU (PCNPT3_13193): N-acetylglucosamine-1-phosphate uridyltransferase (EC 2.7.7.23) / Glucosamine-1-phosphate N-acetyltransferase (EC 2.3.1.157)

Biological process: Sialic acid utilization
Effector: Glucosamine-6-phosphate
Regulator family: RpiR
Regulator locus tag: PCNPT3_00805
Regulog: SiaR - Psychromonadaceae/Aeromonadales
